1-methylnicotinamide (Homo sapiens): relations recorded in HumanCyc
These relations were computed from reaction records, so a cited paper may support only one of the underlying steps.

1-methylnicotinamide is produced from S-adenosyl-L-methionine zwitterion [PMID 8182091, 8575745, 17641676, 24717514]; nicotinamide [PMID 1711890, 8182091, 8575745, 17641676, 24717514].